Relations of Homo sapiens SEMA6C in Comparative Toxicogenomics Database, through Pathway Commons

SEMA6C is affected by 17beta-estradiol [PMID 31614463]; 5-azacytidine [PMID 20823114]; Resveratrol [PMID 23557933]; aflatoxin B1 [PMID 30157460]; all-trans-retinoic acid [PMID 33167477]; aristolochic acid A [PMID 33212167]; arsenite(3-) [PMID 23974009]; benzo[a]pyrene [PMID 27901495, 30157460]; doxorubicin [PMID 29803840]; sunitinib [PMID 31533062]; urethane [PMID 28818685]; valproic acid [PMID 29154799].